Pathway figure: Gellan Gum as a Unique Microbial Polysaccharide: Its Characteristics, Synthesis, and Current Application Trends
Paper: Gellan Gum as a Unique Microbial Polysaccharide: Its Characteristics, Synthesis, and Current Application Trends. Raghad Abdl Karim Abdl Aali, et al. Gels. 2024 Mar;10(3). PMC10970089, F2

Caption: The metabolic pathway of Sphingomonas bacteria to produce gellan gum
